Organism: Homo sapiens

Complexes listed under this subunit:
[this subunit], BCL2A1 [PDB; PDB:3mqp]

Subunit: PMAIP1